MNXR101478: L-Methionine oxidase

Reaction: 4-methylsulfanyl-2-oxobutanoate (MNXM276) + NH4(+) (MNXM729302) + H2O2 (MNXM732620) = O2 (MNXM735438) + L-methionine (MNXM738804) + H2O (WATER)
Mass and charge balanced.
Compounds:
- 4-methylsulfanyl-2-oxobutanoate (MNXM276; chebi:16723), C5H7O3S, charge -1, SMILES CSCCC(=O)C(=O)[O-]
- NH4(+) (MNXM729302; chebi:28938), H4N, charge 1, SMILES [H][N+]([H])([H])[H]
- H2O2 (MNXM732620; chebi:16240), H2O2, charge 0, SMILES [H]OO[H]
- O2 (MNXM735438; chebi:15379), O2, charge 0, SMILES O=O
- L-methionine (MNXM738804; chebi:57844), C5H11NO2S, charge 0, SMILES CSCC[C@H]([NH3+])C(=O)[O-]
- H2O (WATER; mnx:WATER), H2O, charge 0, SMILES [H]O[H]
EC numbers: 1.4.3.2 (L-amino-acid oxidase)

The same reaction in each source database:
- BiGG METOX (L-Methionine oxidase): Hydrogen peroxide + Ammonium + 2-keto-4-methylthiobutyrate = H2O H2O + L-Methionine + O2 O2
- KEGG R00648 (L-methionine:oxygen oxidoreductase (deaminating)): L-Methionine + H2O + Oxygen <=> 4-Methylthio-2-oxobutanoic acid + Ammonia + Hydrogen peroxide
- Rhea 61236: L-methionine + O2 + H2O = 4-methylsulfanyl-2-oxobutanoate + H2O2 + NH4(+)
- SABIO-RK 1033: H2O + L-Methionine + O2 = NH3 + H2O2 + 4-Methylthio-2-oxobutanoate
- ModelSEED rxn00450 (L-Methionine:oxygen oxidoreductase (deaminating); L-amino acid oxidase; Ophio-amino-acid oxidase; R00648): H2O + O2 + L-Methionine = NH3 + H2O2 + 4-methylthio 2-oxobutyrate
- ModelSEED rxn38887 (L-amino acid oxidase; L-AMINO-ACID-OXIDASE-RXN.p.chlamyexp.CPD-479_MET; L-Methionine:oxygen oxidoreductase (deaminating); Ophio-amino-acid oxidase): H2O + O2 + L-Methionine = NH3 + H2O2 + 4-methylthio 2-oxobutyrate
- VMH HMR_5390: Water + O2 + L-methionine => Hydrogen peroxide + Ammonium + 2-keto-4-methylthiobutyrate
